Complex: IL33 receptor-ligand complex
Organism: Homo sapiens
Complex Portal accession: CPX-10322
Also called: IL1F11-T1-IL1RAP complex; C9orf26-DER4-IL1R3 complex; NFHEV-ST2-C3orf13 complex
Assembly: Heterotrimer

Pleiotropic receptor-cytokine complex which acts as an alarmin and is involved in inflammatory and metabolic disease. IL33 binding to IL1RL1 induces a coformational change that allows IL1RL1 to interact with its co-receptor IL1RAP. Receptor heterodimerization results in the juxtaposition of the intracellular TIR domains of both receptors to activate NFKB and MAPK pathways in target cells driving cell survival, proliferation and AREG (P15514) expression by IL1RL1+ cells. IL33 is thought to be negatively regulated upon sequestration by soluble IL1RL1 (CPX-10324). Impaired IL33-IL1R1 signalling is thought to contribute to the pathogenesis of Alzheimer's Disease.

Properties: IL33 adopts a 12-stranded beta-trefoil fold, where conformational variations in particular loops connecting the strands are involved in receptor interaction. Full-length IL33 is active but n-terminal-truncated mature IL33-forms containing an IL1-like cytokine domain produced via cleavage by elastase, cathepsin-G (P08311) and proteinase 3 bind IL1RL1 with higher affinity. Receptor-ligand binding relies on IL33 recognition of IL1RL1, and its interactions with IL1RL1's three immunoglobulin-like domains (D1-D3) forms a composite surface for the recruitment of IL1RAP.

Gene Ontology: interleukin-33-mediated signaling pathway (GO:0038172); receptor complex (GO:0043235); interleukin-33 receptor activity (GO:0002114); inflammatory response (GO:0006954)

Components:
IL33 (Interleukin-33, UniProt O95760), 1 copy
IL33R (Interleukin-1 receptor-like 1, UniProt Q01638), 1 copy
IL1RAP (Interleukin-1 receptor accessory protein, UniProt Q9NPH3), 1 copy

PDB structures: 4KC3
Evidence: biological system reconstruction evidence based on inference from background scientific knowledge used in manual assertion (ECO:0005547)
References: PMID 27640624, PMID 23980170, PMID 27091974